Participants:
- kaempferol [kaempferol oxoanion]: CHEBI:58573; formula C15H9O6, charge -1; SMILES O=c1c([O-])c(-c2ccc(O)cc2)oc2cc(O)cc(O)c12
- S-adenosyl-L-methionine [S-adenosyl-L-methionine zwitterion]: CHEBI:59789; formula C15H23N6O5S, charge 1; SMILES C[S+](CC[C@H]([NH3+])C(=O)[O-])C[C@H]1O[C@@H](n2cnc3c(N)ncnc32)[C@H](O)[C@@H]1O
- 3-O-methylkaempferol [3-O-methylkaempferol 7-olate]: CHEBI:194073; formula C16H11O6, charge -1; SMILES COc1c(-c2ccc(O)cc2)oc2cc([O-])cc(O)c2c1=O
- S-adenosyl-L-homocysteine [S-adenosyl-L-homocysteine zwitterion]: CHEBI:57856; formula C14H20N6O5S, charge 0; SMILES Nc1ncnc2c1ncn2[C@@H]1O[C@H](CSCC[C@H]([NH3+])C(=O)[O-])[C@@H](O)[C@H]1O
- H(+) [hydron]: CHEBI:15378; formula H, charge 1; SMILES [H+]
Reaction SMILES (left to right): O=C1C([O-])=C(C2=CC=C(O)C=C2)OC2=C1C(O)=CC(O)=C2.C[S+](CC[C@H]([NH3+])C(=O)[O-])C[C@H]1O[C@@H](N2C=NC3=C2N=CN=C3N)[C@H](O)[C@@H]1O>>COC1=C(C2=CC=C(O)C=C2)OC2=C(C1=O)C(O)=CC([O-])=C2.NC1=NC=NC2=C1N=CN2[C@@H]1O[C@H](CSCC[C@H]([NH3+])C(=O)[O-])[C@@H](O)[C@H]1O.[H+]
Status: approved, chemically balanced.

Enzymes curated in Swiss-Prot (2 proteins, 2 organisms):
- Solanum habrochaites (Wild tomato) (Lycopersicon hirsutum): MOMT3, Myricetin 3-O-methyltransferase 3 (M9Z1G5; physiological direction left-to-right; experimental; PMID:22711283)
- Solanum lycopersicum (Tomato) (Lycopersicon esculentum): MOMT3, Myricetin 3-O-methyltransferase 3 (A0A3Q7HYF0; physiological direction left-to-right; experimental; PMID:22711283)

Literature: PMID:22711283

These participants make up RHEA:74743: kaempferol + S-adenosyl-L-methionine = 3-O-methylkaempferol + S-adenosyl-L-homocysteine + H(+)
Gene Ontology function: GO:0102449 kaempferol 3-O-methyltransferase activity
Cross-references: MetaCyc RXN-13935; KEGG R05035
